Reaction: (5S,9S,10S)-drim-7-en-11-ol + a reduced flavin + O2 = an oxidized flavin + drimendiol + H2O
Not balanced or not checked.

The same reaction in each source database:
- MetaCyc: drimenol + a reduced [NADPH-hemoprotein reductase] + dioxygen => drimendiol + an oxidized [NADPH-hemoprotein reductase] + H2O

Names: drimenol monooxygenase
EC numbers: 1.14.14.72 (drimenol monooxygenase)
Source identifiers: MetaCyc RXN-19012
MetaNetX MNXR164153
